MNXR197111: reaction in the MetaNetX namespace

Reaction: myo-inositol (MNXM1105941) + galactopinitol B (MNXM731459) = galactinol (MNXM1371207) + 5D-5-O-methyl-chiro-inositol (MNXM733659)
Mass and charge balanced.
Compounds:
- myo-inositol (MNXM1105941; chebi:17268), C6H12O6, charge 0, SMILES O[C@H]1[C@H](O)[C@@H](O)[C@H](O)[C@@H](O)[C@H]1O
- galactopinitol B (MNXM731459; metacycM:CPD-8048), C13H24O11, charge 0, SMILES CO[C@H]1[C@H](O)[C@@H](O)[C@@H](O)[C@H](O)[C@@H]1O[C@H]1O[C@H](CO)[C@H](O)[C@H](O)[C@H]1O
- galactinol (MNXM1371207; metacycM:CPD-458), C12H22O11, charge 0, SMILES OC[C@H]1O[C@H](O[C@H]2[C@H](O)[C@H](O)[C@H](O)[C@@H](O)[C@@H]2O)[C@H](O)[C@@H](O)[C@H]1O
- 5D-5-O-methyl-chiro-inositol (MNXM733659; chebi:28548), C7H14O6, charge 0, SMILES CO[C@H]1[C@H](O)[C@@H](O)[C@@H](O)[C@H](O)[C@@H]1O
EC numbers: 2.4.1

The same reaction in each source database:
- MetaCyc RXN-8278: D-pinitol + galactinol => galactopinitol B + myo-inositol
